Kinetic measurements of one enzymatic reaction
Haliscomenobacter hydrossis: iodotyrosine deiodinase (EC 1.21.1.1), IYD (F4KU78). Source: Active Site Binding Is Not Sufficient for Reductive Deiodination by Iodotyrosine Deiodinase (PMID 28157283).
  forward direction; cofactor Reduced FMN
Homo sapiens: iodotyrosine deiodinase (EC 1.21.1.1), IYD (Q6PHW0). Source: Active Site Binding Is Not Sufficient for Reductive Deiodination by Iodotyrosine Deiodinase (PMID 28157283).
  forward direction; cofactor Reduced FMN

Reaction: H+ + NADPH + 2-Iodophenol <-> I- + NADP+ + Phenol (SABIO-RK)